MNXR160835: reaction in the MetaNetX namespace

Reaction: PENTA-METHYL-TRICONTANOYL (MNXM1094010) + CoA (MNXM727276) = PENTA-METHYL-TRICONTANOYL-COA (MNXM1094011) + H2O (WATER)
Not balanced or not checked.
Compounds:
- PENTA-METHYL-TRICONTANOYL (MNXM1094010; biggM:pmtri)
- CoA (MNXM727276; chebi:57287), C21H32N7O16P3S, charge -4, SMILES CC(C)(COP(=O)([O-])OP(=O)([O-])OC[C@H]1O[C@@H](N2C=NC3=C2N=CN=C3N)[C@H](O)[C@@H]1OP(=O)([O-])[O-])[C@@H](O)C(=O)NCCC(=O)NCCS
- PENTA-METHYL-TRICONTANOYL-COA (MNXM1094011; biggM:pmtricoa)
- H2O (WATER; mnx:WATER), H2O, charge 0, SMILES [H]O[H]

The same reaction in each source database:
- BiGG PKS122: H2O H2O + PENTA-METHYL-TRICONTANOYL-COA = Coenzyme A + PENTA-METHYL-TRICONTANOYL
